ASAH1, N-acylsphingosine amidohydrolase (acid ceramidase) 1 (Macaca mulatta)
============================================================

Lipid-related gene in the LIPID MAPS Proteome Database (LMP013833). Gene ID 703699. UniProt F6S5C7, F6S5F3.

Alternate names: N-acylsphingosine amidohydrolase (acid ceramidase) 1;
Map Location: chromosome:8
KEGG pathways: Lysosome; Metabolic pathways; Sphingolipid metabolism; Sphingosine biosynthesis
GO function: hydrolase activity, acting on carbon-nitrogen (but not peptide) bonds, in linear amides (IEA)
GO process: lipid metabolic process (IEA)
GO component: lysosome (IEA)
Domains: Acid ceramidase, N-terminal; Acid_ceramidase-like; Choloylglycine hydrolase/NAAA C-terminal; Choloylglycine hydrolase/Peptidase C59 family